Transfer of N-acetylglucosamine: reactions of human microbiome metabolites

Source: MiMeDB, the Microbial Metabolites Database

Reactions (main precursor => main product)
Uridine diphosphate-N-acetylglucosamine => Uridine 5'-diphosphate; enzyme: Phosphatidylinositol N-acetylglucosaminyltransferase GPI3 subunit; found in 12 microbes, among them Saccharomyces cerevisiae, Schizosaccharomyces pombe, Eremothecium gossypii; source RHEA
Uridine diphosphate-N-acetylglucosamine => Uridine 5'-diphosphate; enzyme: Phosphatidylinositol N-acetylglucosaminyltransferase GPI3 subunit; found in 1 microbe, among them Saccharomyces cerevisiae; source RHEA